Organism: Homo sapiens
Assembly: Heterotetramer

Components:
- RBX1 (E3 ubiquitin-protein ligase RBX1, UniProt P62877), 1 copy
- SKP1 (S-phase kinase-associated protein 1, UniProt P63208), 1 copy
- CUL1 (Cullin-1, UniProt Q13616), 1 copy
- FBH1 (F-box DNA helicase 1, UniProt Q8NFZ0), 1 copy

EC: 2.3.2.32
PDB structures: 1LDJ
Evidence: biological system reconstruction evidence based on inference from background scientific knowledge used in manual assertion (ECO:0005547)
References: PMID 34445249, PMID 15520277

Complex: SCF E3 ubiquitin ligase complex, FBH1 variant
Complex Portal accession: CPX-7928
Also called: CRL1-FBH1 complex; SCF-FBH1 complex; SCF-FBXO18 complex; CRL1-FBXO18 complex; SCF-FBX18 complex

E3 ubiquitin ligase which catalyzes the transfer of ubiquitin from an E2 enzyme to a substrate bound to a substrate receptor by promoting the formation of an isopeptide bond between the Ub carboxy-terminus and specific lysine side chains on the substrate. SCF-FBH1 target proteins include the constitutively active protein kinase GSK3B (P49841) thus regulating WNT/CTNNB1 signaling.

Properties: The cullin protein (CUL1) acts as an assembly factor that provides a scaffold for assembly of a RING box-domain protein (RBX1), the adaptor protein (SKP1) and a substrate receptor. CUL1 consists of an N-terminal helical region that adopts a long stalk-like structure and binds the SKP1-F box protein, and a C-terminal globular domain that binds RBX1. CUL1 binds the SKP1-F box protein complex through the N-terminal portion of its first cullin repeat interacting with both SKP1 and the F-box motif

Gene Ontology: SCF ubiquitin ligase complex (GO:0019005); SCF-dependent proteasomal ubiquitin-dependent protein catabolic process (GO:0031146); ubiquitin binding (GO:0043130); ubiquitin protein ligase activity (GO:0061630)